Text mining of the figure suggests these Homo sapiens genes: BAMBI, SMAD1, SMAD4, IFNG, SMAD7, RBX1, SMURF2, SMURF1, CUL1, THBS1, SKP1, CTBP1, E2F4, TGFBR1, SMAD2, SMAD3, SP1, DAXX, ROCK1, RHOA, FST, SMAD6, NODAL

Caption: Ten differentially expressed genes between human bizarre parosteal osteochondromatous proliferation and osteochondroma enriched in the TGFβ signaling pathway. Red stars indicate these associated genes. TGFβ, transforming growth factor β.
Paper: Differences in molecular regulation between osteochondroma and bizarre parosteal osteochondromatous proliferation. Xinrong Zhou, et al. Mol Med Rep. 2017 Jul;16(1):801-805. PMC5482192, F5
Pathway figure: Ten differentially expressed genes between human bizarre parosteal osteochondromatous proliferation and osteochondroma enriched in the TGFB signaling pathway
